Pathway: bacteriochlorophyll biosynthesis (light-independent)
Organism: Rhodopseudomonas palustris (strain ATCC BAA-98 / CGA009)

Class: Porphyrin-containing compound metabolism

Member: Aerobic magnesium-protoporphyrin IX monomethyl ester [oxidative] cyclase, gene acsF (RPA1552), UniProt Q6N9J7, EC 1.14.13.81
  Mg-protoporphyrin IX 13-monomethyl ester + 3 NADPH + 3 O2 + 2 H(+) = 3,8-divinyl protochlorophyllide a + 3 NADP(+) + 5 H2O [RHEA:33235]
  Cofactors: Fe cation
  Function: Catalyzes the formation of the isocyclic ring in chlorophyll biosynthesis. Mediates the cyclase reaction, which results in the formation of divinylprotochlorophyllide (Pchlide) characteristic of all chlorophylls from magnesium-protoporphyrin IX 13-monomethyl ester (MgPMME).
  Evidence for the pathway: by sequence model
Member: Light-independent protochlorophyllide reductase subunit B, gene bchB (RPA1543), UniProt Q6N9K2, EC 1.3.7.7
  chlorophyllide a + oxidized 2[4Fe-4S]-[ferredoxin] + 2 ADP + 2 phosphate = protochlorophyllide a + reduced 2[4Fe-4S]-[ferredoxin] + 2 ATP + 2 H2O [RHEA:28202]
  Cofactors: [4Fe-4S] cluster
  Evidence for the pathway: by sequence model
Member: Light-independent protochlorophyllide reductase iron-sulfur ATP-binding protein, gene bchL (RPA1545), UniProt Q6N9K0, EC 1.3.7.7
  chlorophyllide a + oxidized 2[4Fe-4S]-[ferredoxin] + 2 ADP + 2 phosphate = protochlorophyllide a + reduced 2[4Fe-4S]-[ferredoxin] + 2 ATP + 2 H2O [RHEA:28202]
  Cofactors: [4Fe-4S] cluster
  Function: Component of the dark-operative protochlorophyllide reductase (DPOR) that uses Mg-ATP and reduced ferredoxin to reduce ring D of protochlorophyllide (Pchlide) to form chlorophyllide a (Chlide). This reaction is light-independent. The L component serves as a unique electron donor to the NB-component of the complex, and binds Mg-ATP.
  Evidence for the pathway: by sequence model
Member: Light-independent protochlorophyllide reductase subunit N, gene bchN (RPA1542), UniProt Q6N9K3, EC 1.3.7.7
  chlorophyllide a + oxidized 2[4Fe-4S]-[ferredoxin] + 2 ADP + 2 phosphate = protochlorophyllide a + reduced 2[4Fe-4S]-[ferredoxin] + 2 ATP + 2 H2O [RHEA:28202]
  Cofactors: [4Fe-4S] cluster
  Evidence for the pathway: by sequence model
